Pcdhga3 (MGI:MGI:1935215)
Organism: Mus musculus
Type: Gene Ontology causal activity model

Annotated activities:
- Pcdhga3 acts causally upstream of or within lipid tube assembly involved in organelle fusion [mutant phenotype: PMID 21917590]
- Pcdhga3 acts causally upstream of or within endosome to lysosome transport [mutant phenotype: PMID 21917590]
- Pcdhga3 has protein binding; input Pcdha7 [physical interaction: PMID 15347688]
- Pcdhga3 has protein binding; input Pcdha4 [physical interaction: PMID 15347688]
Other statements:
- Pcdhga3 (located in membrane) [direct assay: PMID 15347688]